Interaction of FBXW7 with signaling pathways and key molecules in gastrointestinal cancers
FBXW7 in gastrointestinal cancers: from molecular mechanisms to therapeutic prospects. Wanqing Wang, et al. Front Pharmacol. 2024;15(NA). PMC11694028, F3

Interaction of FBXW7 with signaling pathways and key molecules in gastrointestinal cancers. (1) FBXW7 directly targets EGFR and SHOC2, blocking the activation of the MAPK signaling pathway. ERK1/2 promotes FBXW7 phosphorylation, further activating the MAPK pathway. (2) FBXW7 directly targets β-catenin, inhibiting the activation of the Wnt/β-catenin signaling pathway. (3) FBXW7 directly targets Nox1, PTEN, and mTOR, inhibiting the activation of the Akt/mTOR signaling pathway. (4) FBXW7 degrades MCL-1, thereby promoting apoptosis. (5) FBXW7 targets Notch1/NICD, inhibiting MAPK signaling. The degradation of Notch1/NICD inhibits cell proliferation. (6) FBXW7 mediates Cyclin E degradation, maintaining a normal cell cycle. (7) MicroRNA-770, MiR-92a-3p, MiR-27a, and MiR-223 inhibit FBXW7 expression

Automatic matches of the figure's words to Homo sapiens gene names (unchecked): EGF, EGFR, CTNNB1, APC, SHOC2, FBXW7, NOTCH1, ANXA2, PTEN, BAX, CDK1, CDK2, MAP4, MTOR, NOX1
